MNXR150764: methylsqualene methyltransferase

Reaction: S-adenosyl-L-homocysteine (MNXM1102167) + H(+) (MNXM1) + 3,22-dimethyl-1,2,23,24-tetradehydro-2,3,22,23-tetrahydrosqualene (MNXM741685) = S-adenosyl-L-methionine (MNXM1363767) + 3-methyl-1,2-didehydro-2,3-dihydrosqualene (MNXM741674)
Mass and charge balanced.
EC numbers: 2.1.1.-

The same reaction in each source database:
- MetaCyc RXN-13285 (methylsqualene methyltransferase): S-adenosyl-L-methionine + 3-methyl-1,2-didehydro-2,3-dihydrosqualene => 3,22-dimethyl-1,2,23,24-tetradehydro-2,3,22,23-tetrahydrosqualene + S-adenosyl-L-homocysteine + H+
- ModelSEED rxn23543 (RXN-13285.c; methylsqualene methyltransferase): S-Adenosyl-L-methionine + monomethylsqualene = S-Adenosyl-homocysteine + H+ + dimethylsqualene
